# Phosphophosphinate
KEGG compound C12022

Properties:
- Formula: C6H15NO7P2
- Exact mass: 275.0324
- Mol weight: 275.1333

Cross-references:
- PubChem: 14179
- ChEBI: 29664
- PDB-CCD: PHY[PDBj]
- NIKKAJI: J2.779.970A
